Historical Lessons in Translational Medicine: Cyclooxygenase Inhibition and P2Y12 Antagonism
Historical Lessons in Translational Medicine: Cyclooxygenase Inhibition and P2Y12 Antagonism. Desmond J. Fitzgerald, et al. Circ Res. ;112(1):174-194. PMC3572712, Figure 1

Arachidonic acid, a constituent of cell membrane lipid domains is released by phospholipases, especially a cytosolic phospholipase (PL)A2, mobilized by physical and chemical stimuli, and is subject to metabolism by prostaglandin (PG) G/H synthases to form sequentially PG endoperoxides, PGG2 and PGH2. The latter is then subject to further metabolism by synthases and isomerases to form thromboxane (Tx)A2 and PGs, each of which activates G protein coupled receptors termed T,E,D, I of F prostanoid (P) receptors. Cells typically make one or two dominant PGs. Besides DP1, PGD2 also activates at low concentrations a member of the fMPL receptor superfamily, termed CRTH2 or colloquially, DP2. VSMCs denotes vascular smooth muscle cells. Reproduced with permission from Ricciotti E & FitzGerald GA., ATVB 2011;31:986–1000.

Automatic matches of the figure's words to Homo sapiens gene names (unchecked): DLK1, PLA2G7, PLA2G10, PLA2G2F, PGF, PLA2G6, PLA2G5, HPGDS, TFDP1, PLA2G2E, PTGER3, PLA2G4A, PLA2G3, PLA2G1B, PLA2G12A, PTGDR2, PLA2G12B, PLA2G4C, PTGER1, PTGER4, PLA2G2C, PLA2G2D, PLA2G4D, PLA2G2A
